One subsystem of Kulyashov2020 - Genome-Scale Metabolic Model for Geobacillus icigianus (BioModels BIOMD0000001091), a genome-scale metabolic model of Geobacillus icigianus: 1 reaction and 1 gene.
The model assigns no subsystems; reactions are grouped by the KEGG pathway of their KEGG reaction, so a group may be only a fragment of its pathway.

- H+ + NADH + (2E)-Octadecenoyl-[acp] ⇌ Stearoyl-[acyl-carrier protein] + NAD in the cytosol. rxn07579 (EC 1.3.1.9, 1.3.1.-), encoded by EP10_04970. KEGG R07765; MetaNetX MNXR111353.

Subsystem: Biosynthesis of unsaturated fatty acids